Organism: Homo sapiens

Regulation collected from pathway and interaction resources:
1. FURIN (Furin) acts on [this gene product] [HPRD, HPRD-phos; PMID 10373500]
2. HNF4A (Hepatocyte nuclear factor 4-alpha) acts on [this gene product] [SPIKE; PMID 18163890]
3. AR (Androgen receptor) regulates transcription of [this gene product] [HTRIdb; PMID 20610535]
4. ERG (Transcriptional regulator ERG) induces transcription of [this gene product] [SIGNOR, TRRUST, DoRothEA confidence D; PMID 19396168]
5. EZH2 (Histone-lysine N-methyltransferase EZH2) represses transcription of [this gene product] [TRRUST; PMID 22514714]
6. PGR (Progesterone receptor) induces transcription of [this gene product] [ExTRI, NTNU.Curated; PMID 15256533]
7. Transcription factors without a cited paper, each regulates transcription of [this gene product]: HNF4A [TFe, DoRothEA confidence A]
8. hsa-miR-125b targets the mRNA of [this gene product] [miRecords; PMID 18056640]
9. Cleavage at Phe253 by FURIN [HPRD; PMID 10373500]

Intercellular roles and location: ecm, ecm regulator, extracellular, intracellular, receptor, secreted, secreted enzyme, secreted peptidase

Target: ADAMTS1
Identifier: Q9UHI8
Protein name: A disintegrin and metalloproteinase with thrombospondin motifs 1